EC 3.4.23.25: saccharopepsin (BRENDA) (part 1 of 2)
Reaction: Hydrolysis of proteins with broad specificity for peptide bonds. Cleaves -Leu-Leu-/-Val-Tyr bond in a synthetic substrate. Does not act on esters of Tyr or Arg
Class: Hydrolases > Acting on peptide bonds (peptidases) > Aspartic endopeptidases
Synonyms: Protease A, Proteinase A, EC 3.4.23.6, Yeast endopeptidase A, Saccharomyces aspartic proteinase, Aspartic proteinase yscA, Proteinase yscA, Proteinase, yeast A, Saccharomyces cerevisiae aspartic proteinase A, Yeast proteinase A, PRA, EC 3.4.23.8, Acid protease, Aspartate protease, Aspartic proteinase, vacuolar aspartic proteinase, proteinase-A, yeast proteinase, PEP4 gene product, pseudo-proteinase A, proteinase A precursor, pepsin-like aspartic proteinase, preproPrA, proPrA, Pep4p vacuolar proteinase, Pep4p, saccharopepsin, yeast aspartic proteinase A, Pep4

Protein:
- Saccharomyces cerevisiae, Aspergillus phoenicis, Debaryomyces hansenii, Debaryomyces hansenii CECT12487, Saccharomyces cerevisiae W303-1A [Ammerer 1986, Meussendoerffer 1980, Mechler 1982, Rothman 1986, Mechler 1981, Dreyer 1985a, Dreyer 1985b, Jusic 1976, Huse 1976, Yokosawa 1983, Badasso 1993, Faust 1989, Magni 1982, Dreyer 1986, Cater 2002, Tello-Solis 2001, Green 2004, Bolumar 2008, Winterburn 2007, Spedale 2010, Pereira 2010, Chen 2017, Song 2019, Dong 2015, Song 2017]
- 2 molecular forms: MW 45000 (A') and 54000 (A); Saccharomyces cerevisiae [Nowak 1989]
- PEP4 deletion mutant, PEP4 gene disruption resulted in strongly decreased available nitrogen content after alcoholic fermentation; Saccharomyces cerevisiae [Guilloux-Benatier 2006]
- baker's yeast; Saccharomyces cerevisiae [Badasso 2000, Cronin 2000]
- carrying the gene PEP4 which encodes the prepro-proteinase A on multicopy plasmids, 7:3 mixture of two different forms of enzyme: 40000 MW and 42000 MW; Saccharomyces cerevisiae [Pedersen 1993]
- strains W303, W303 pep4D::HIS3, W303 pDP34, W303 pDP34-PEP4, and W303 p416ADHPEP4-GFP enzyme, increased enzyme expression induced by oxidative damage prevents the accumulation of oxidized proteins, disruption of PEP4 results in strongly decreased degradation of oxidized proteins; Saccharomyces cerevisiae [Marques 2006]
- wild type and PEP4, PRB1, and PRC1 deficiency mutants; Saccharomyces cerevisiae [Kato 2006]
- yeast; Saccharomyces cerevisiae [Phylip 2001, Li 2000]
- yeast, Lot No. 102H8510; Saccharomyces cerevisiae [Kondo 1998]
- PEP4 (O14413); Ogataea angusta [Bae 2005]
- PEP4 (P07267); Saccharomyces cerevisiae [Narayanan 2008]
- PEP4 (P07267) (wild type and proteinase B deficiency strain, in wild-type strains, proPrA is activated to mature PrA with a molecular weight of 42000 Da, whereas in PrB-deficient strains PrA maturation is delayed and a mature pseudo-form of PrA with a molecular weight of 43000 Da is detected); Saccharomyces cerevisiae [Parr 2007]
- PEP4 (P07267) (yeast); Saccharomyces cerevisiae [Gustchina 2002]

Reaction and mechanism:
- Hydrolysis of proteins with broad specificity for peptide bonds. Cleaves -Leu-Leu-/-Val-Tyr bond in a synthetic substrate. Does not act on esters of Tyr or Arg (Asp-32 and Tyr-75 residues involved in catalysis); Saccharomyces cerevisiae [Winterburn 2007]
- Hydrolysis of proteins with broad specificity for peptide bonds. Cleaves -Leu-Leu-/-Val-Tyr bond in a synthetic substrate. Does not act on esters of Tyr or Arg (description of mechanism, two catalytically active aspartic acid residues, Asp32 and Asp215); Saccharomyces cerevisiae [Parr 2007]

Natural substrates and products:
- essential to the activities of other yeast vacuolar hydrolases, including proteinase B, aminopeptidase I, and carboxypeptidase Y; Saccharomyces cerevisiae [Parr 2007]
- important for protein turnover after oxidative damage, supplies nitrogen under nutritional stress conditions; Saccharomyces cerevisiae [Marques 2006]
- involved in intracellular proteolysis, especially under sporulation conditions; Saccharomyces cerevisiae [Kondo 1998]
- protein degradation under sporulation conditions is about 30% reduced in proteinase A mutant cells, the differentiation process of sporulation is also disturbed leading to a 40% reduced sporulation frequency in mutant cells; Saccharomyces cerevisiae [Mechler 1981]
- required for the activation of carboxypeptidase Y and proteinase B; Saccharomyces cerevisiae [Guilloux-Benatier 2006]
- lipid transfer protein 1 + H2O -> ?; Saccharomyces cerevisiae, Saccharomyces cerevisiae W303-1A [Song 2019]
- procarboxypeptidase Y + H2O -> propeptide of carboxypeptidase Y + carboxypeptidase Y (maturation and activation of procarboxypeptidase Y); Saccharomyces cerevisiae, Saccharomyces cerevisiae MT8-1 [Kato 2006]
- proproteinase A + H2O -> propeptide of proteinase A + proteinase A (autocatalytic activation of proproteinase A); Saccharomyces cerevisiae, Saccharomyces cerevisiae MT8-1 [Kato 2006]
- proproteinase A + H2O -> pseudo-proteinaseA + peptide (autoactivation of the enzyme yields a functional protein cleaved after Ser68, autoactivation can occur in rare situations when PrB is unable to activate PrA; product: Ser68 is the N-terminal amino acid); Saccharomyces cerevisiae [Parr 2007]
- proproteinase B + H2O -> propeptide of proteinase B + proteinase B (maturation and activation of proproteinase B); Saccharomyces cerevisiae, Saccharomyces cerevisiae MT8-1 [Kato 2006]
- Spt7p + H2O -> ? (the enzyme is required for cleavage of Spt7p subunit within SAGA in vitro into SLIK-related Spt7p); Saccharomyces cerevisiae [Spedale 2010]

Substrates and products:
- catalyzes the cleavage of peptide bonds preferentially between two hydrophobic residues, but does not hydrolyze small pepsin substrates e.g. benzyloxycarbonyl-His-Phe-(4-nitro)Phe methyl ester; Saccharomyces cerevisiae [Dreyer 1985b]
- glutamate dehydrogenase (NAD+-dependent); Saccharomyces cerevisiae [Jusic 1976]
- inactivates uridine nucleosidase; Saccharomyces cerevisiae [Magni 1982]
- inactivates various yeast enzymes: cytoplasmic malate dehydrogenase; Saccharomyces cerevisiae [Jusic 1976]
- negligible milk clotting activity; Saccharomyces cerevisiae [Dreyer 1985b]
- phosphoribosyl transferase; Saccharomyces cerevisiae [Jusic 1976]
- preference for hydrophobic residues with Phe, Leu or Glu at the P1 position and Phe, Ile, Leu or Ala at P1; Saccharomyces cerevisiae [Parr 2007]
- stepwise degradation of yeast phosphofructokinase with about 80% decrease of activity; Saccharomyces cerevisiae [Huse 1976]
- tryptophan synthase; Saccharomyces cerevisiae [Jusic 1976]
- (7-methoxycoumarin-4-yl)acetyl-Ala-Pro-Ala-Ala-Lys-Phe-Phe-Arg-Leu-Lys(2,4-dinitrophenyl)-NH2 + H2O -> ?; Saccharomyces cerevisiae [Kondo 1998]
- (7-methoxycoumarin-4-yl)acetyl-APAKFFRLK(2,4-dinitrophenyl)-NH2 + H2O -> ?; Saccharomyces cerevisiae [Kondo 1998]
- (7-methoxycoumarin-4-yl)acetyl-APAKFFRLK-(2,4-dinitrophenyl)-NH2 + H2O -> ?; Saccharomyces cerevisiae [Kondo 1998]
- A-L-S-A-F-(4NO2)F-R-L + H2O -> ? (very effective substrate); Saccharomyces cerevisiae [Parr 2007]
- A-P-A-K-F-(4NO2)F-R-L + H2O -> ? (very effective substrate); Saccharomyces cerevisiae [Parr 2007]
- Acid-denatured hemoglobin + H2O -> ? (product: tyrosine-containing acid soluble peptides detected to measure enzyme activity); Saccharomyces cerevisiae [Marques 2006]
- Ala-Leu-Ser-Ala-Phe-4-(NO2)Phe-Arg-Leu + H2O -> ?; Saccharomyces cerevisiae [Kondo 1998]
- Ala-Pro-Ala-Lys-Phe-(NO2)-Phe-Arg-Leu + H2O -> ?; Saccharomyces cerevisiae [Kondo 1998]
- Ala-Pro-Ala-Lys-Phe-4-(NO2)Phe-Arg-Leu + H2O -> ?; Saccharomyces cerevisiae [Kondo 1998]
- Ala-Ser-Ala-Asp-Phe-4-(NO2)Phe-Arg-Leu + H2O -> Ala-Ser-Ala-Asp-Phe + 4-(NO2)Phe-Arg-Leu; Saccharomyces cerevisiae [Kondo 1998]
- Arg-Pro-Ala-Lys-Phe-4-(NO2)Phe-Arg-Leu + H2O -> ?; Saccharomyces cerevisiae [Kondo 1998]
- Arg-Ser-Ala-Asp-Phe-4-(NO2)Phe-Arg-Leu + H2O -> Arg-Ser-Ala-Asp-Phe + 4-(NO2)Phe-Arg-Leu; Saccharomyces cerevisiae [Kondo 1998]
- Asp-Pro-Ala-Lys-Phe-4-(NO2)Phe-Arg-Leu + H2O -> ?; Saccharomyces cerevisiae [Kondo 1998]
- Asp-Ser-Ala-Asp-Phe-4-(NO2)Phe-Arg-Leu + H2O -> Asp-Ser-Ala-Asp-Phe + 4-(NO2)Phe-Arg-Leu; Saccharomyces cerevisiae [Kondo 1998]
- azocasein + H2O -> ?; Saccharomyces cerevisiae [Meussendoerffer 1980, Magni 1982]
- casein + H2O -> ?; Saccharomyces cerevisiae [Meussendoerffer 1980, Magni 1982, Nowak 1989]
- Cathepsin + H2O -> ?; Saccharomyces cerevisiae [Dreyer 1985b]
- Dimethylcasein + H2O -> ?; Saccharomyces cerevisiae [Yokosawa 1983]
- Gly-Ala-Phe-4-(NO2)Phe-Arg-Leu + H2O -> ?; Saccharomyces cerevisiae [Kondo 1998]
- haemoglobin + H2O -> ?; Saccharomyces cerevisiae [Cronin 2000]
- Hemoglobin + H2O -> ?; Saccharomyces cerevisiae [Meussendoerffer 1980, Magni 1982, Nowak 1989, Song 2017]
- hemoglobin + H2O -> tyrosin-containing peptides + hemoglobin fragments; Saccharomyces cerevisiae [Guilloux-Benatier 2006]
- K-L-A-K-F-(4NO2)F-R-L + H2O -> ?; Saccharomyces cerevisiae [Parr 2007]
- K-P-A-A-F-(4NO2)F-R-L + H2O -> ?; Saccharomyces cerevisiae [Parr 2007]
- K-P-A-K-F-(4NO2)F-R-L + H2O -> ?; Saccharomyces cerevisiae [Parr 2007]
- K-P-S-K-F-(4NO2)F-R-L + H2O -> ?; Saccharomyces cerevisiae [Parr 2007]
- Leu-Pro-Ala-Lys-Phe-4-(NO2)Phe-Arg-Leu + H2O -> ?; Saccharomyces cerevisiae [Kondo 1998]
- Leu-Ser-Ala-Asp-Phe-4-(NO2)Phe-Arg-Leu + H2O -> Leu-Ser-Ala-Asp-Phe + 4-(NO2)Phe-Arg-Leu; Saccharomyces cerevisiae [Kondo 1998]
- Lys-Ala-Ala-Asp-Phe-4-(NO2)Phe-Arg-Leu + H2O -> Lys-Ala-Ala-Asp-Phe + 4-(NO2)Phe-Arg-Leu; Saccharomyces cerevisiae [Kondo 1998]
- Lys-Ala-Ala-Lys-Phe-4-(NO2)Phe-Arg-Leu + H2O -> ?; Saccharomyces cerevisiae [Kondo 1998]
- Lys-Arg-Ala-Asp-Phe-4-(NO2)Phe-Arg-Leu + H2O -> Lys-Arg-Ala-Asp-Phe + 4-(NO2)Phe-Arg-Leu; Saccharomyces cerevisiae [Kondo 1998]
- Lys-Arg-Ala-Lys-Phe-4-(NO2)Phe-Arg-Leu + H2O -> ?; Saccharomyces cerevisiae [Kondo 1998]
- Lys-Asp-Ala-Asp-Phe-4-(NO2)Phe-Arg-Leu + H2O -> Lys-Asp-Ala-Asp-Phe + 4-(NO2)Phe-Arg-Leu; Saccharomyces cerevisiae [Kondo 1998]
- Lys-Asp-Ala-Lys-Phe-4-(NO2)Phe-Arg-Leu + H2O -> ?; Saccharomyces cerevisiae [Kondo 1998]
- Lys-Leu-Ala-Asp-Phe-4-(NO2)Phe-Arg-Leu + H2O -> Lys-Leu-Ala-Asp-Phe + 4-(NO2)Phe-Arg-Leu; Saccharomyces cerevisiae [Kondo 1998]
- Lys-Leu-Ala-Lys-Phe-4-(NO2)Phe-Arg-Leu + H2O -> ?; Saccharomyces cerevisiae [Kondo 1998]
- Lys-Pro-Ala-Ala -Phe-4-(NO2)Phe-Arg-Leu + H2O -> ?; Saccharomyces cerevisiae [Kondo 1998]
- Lys-Pro-Ala-Arg-Phe-4-(NO2)Phe-Arg-Leu + H2O -> ?; Saccharomyces cerevisiae [Kondo 1998]
- Lys-Pro-Ala-Asp-Phe-4-(NO2)Phe-Arg-Leu + H2O -> ?; Saccharomyces cerevisiae [Kondo 1998]
- Lys-Pro-Ala-Leu-Phe-4-(NO2)Phe-Arg-Leu + H2O -> ?; Saccharomyces cerevisiae [Kondo 1998]
- Lys-Pro-Ala-Lys-Phe-4-(NO2)Phe-Ala-Leu + H2O -> ?; Saccharomyces cerevisiae [Kondo 1998]
- Lys-Pro-Ala-Lys-Phe-4-(NO2)Phe-Arg-Ala + H2O -> ?; Saccharomyces cerevisiae [Kondo 1998]
- Lys-Pro-Ala-Lys-Phe-4-(NO2)Phe-Arg-Arg + H2O -> ?; Saccharomyces cerevisiae [Kondo 1998]
- Lys-Pro-Ala-Lys-Phe-4-(NO2)Phe-Arg-Asp + H2O -> ?; Saccharomyces cerevisiae [Kondo 1998]
- Lys-Pro-Ala-Lys-Phe-4-(NO2)Phe-Arg-Leu + H2O -> ?; Saccharomyces cerevisiae [Kondo 1998]
- Lys-Pro-Ala-Lys-Phe-4-(NO2)Phe-Arg-Ser + H2O -> ?; Saccharomyces cerevisiae [Kondo 1998]
- Lys-Pro-Ala-Lys-Phe-4-(NO2)Phe-Asp-Leu + H2O -> ?; Saccharomyces cerevisiae [Kondo 1998]
- Lys-Pro-Ala-Lys-Phe-4-(NO2)Phe-Leu-Leu + H2O -> ?; Saccharomyces cerevisiae [Kondo 1998]
- Lys-Pro-Ala-Lys-Phe-4-(NO2)Phe-Ser-Leu + H2O -> ?; Saccharomyces cerevisiae [Kondo 1998]
- Lys-Pro-Ala-Ser-Phe-4-(NO2)Phe-Arg-Leu + H2O -> ?; Saccharomyces cerevisiae [Kondo 1998]
- Lys-Pro-Arg-Asp-Phe-4-(NO2)Phe-Arg-Leu + H2O -> Lys-Pro-Arg-Asp-Phe + 4-(NO2)Phe-Arg-Leu; Saccharomyces cerevisiae [Kondo 1998]
- Lys-Pro-Arg-Lys-Phe-4-(NO2)Phe-Arg-Leu + H2O -> ?; Saccharomyces cerevisiae [Kondo 1998]
- Lys-Pro-Asp-Asp-Phe-4-(NO2)Phe-Arg-Leu + H2O -> Lys-Pro-Asp-Asp-Phe + 4-(NO2)Phe-Arg-Leu; Saccharomyces cerevisiae [Kondo 1998]
- Lys-Pro-Asp-Lys-Phe-4-(NO2)Phe-Arg-Leu + H2O -> ?; Saccharomyces cerevisiae [Kondo 1998]
- Lys-Pro-Ile-Glu-Phe-(NO2)Phe-Arg-Leu + H2O -> Lys-Pro-Ile-Glu-Phe + (NO2)Phe-Arg-Leu; Saccharomyces cerevisiae [Cater 2002, Phylip 2001, Li 2000]
- Lys-Pro-Ile-Glu-Phe-L-nitrophenylalanine-Arg-Leu + H2O -> Lys-Pro-Ile-Glu-Phe + L-nitrophenylalanine-Arg-Leu; Saccharomyces cerevisiae [Winterburn 2007]
- Lys-Pro-Leu-Asp-Phe-4-(NO2)Phe-Arg-Leu + H2O -> Lys-Pro-Leu-Asp-Phe + 4-(NO2)Phe-Arg-Leu; Saccharomyces cerevisiae [Kondo 1998]
- Lys-Pro-Leu-Lys-Phe-4-(NO2)Phe-Arg-Leu + H2O -> ?; Saccharomyces cerevisiae [Kondo 1998]
- Lys-Pro-Ser-Lys-Phe-4-(NO2)Phe-Arg-Leu + H2O -> ?; Saccharomyces cerevisiae [Kondo 1998]
- Lys-Ser-Ala-Asp-Phe-4-(NO2)Phe-Arg-Leu + H2O -> Lys-Ser-Ala-Asp-Phe + 4-(NO2)Phe-Arg-Leu; Saccharomyces cerevisiae [Kondo 1998]
- Lys-Ser-Ala-Lys-Phe-4-(NO2)Phe-Arg-Leu + H2O -> ?; Saccharomyces cerevisiae [Kondo 1998]
- MOCAc-Ala-Pro-Ala-Lys-Phe-Phe-Arg-Leu-Lys(Dnp)-NH2 + H2O -> (not stated); Saccharomyces cerevisiae [Dong 2015]
- MOCAc-Ala-Pro-Ala-Lys-Phe-Phe-Arg-Leu-Lys(Dnp)-NH2 + H2O -> ?; Saccharomyces cerevisiae, Saccharomyces cerevisiae W303-1A [Chen 2017, Song 2019]
- Myoglobin + H2O -> ? (initially cleaved in 3 positions: Leu29-Ile30, Leu32-Phe33 and Leu137-Phe138 and subsequently also in positions Leu9-Val10, Leu11-His12, Leu69-Thr70, Leu89-Ala90, Phe106-Ile107 and Ile111-Ile112); Saccharomyces cerevisiae [Dreyer 1985b]
- N-succinyl-Leu-Tyr-7-amido-4-methylcoumarin + H2O -> N-succinyl-Leu-Tyr + 7-amino-4-methylcoumarin; Debaryomyces hansenii, Debaryomyces hansenii CECT 12487, Debaryomyces hansenii CECT12487 [Bolumar 2008]
- Oxidized B-chain of insulin + H2O -> ? (at pH 3.0 or at pH 4.7 in the presence of 4 M urea, the enzyme preferentially cleaves peptide bonds of the X-Tyr and X-Phe types, the peptide bonds Leu15-Tyr16, Phe24-Phe25 and Phe25-Tyr26 are hydrolyzed simultaneously); Saccharomyces cerevisiae [Nowak 1989]
- Pro-Thr-Glu-Phe-(4-nitro)Phe-Arg-Leu + H2O -> ?; Saccharomyces cerevisiae [Dreyer 1985b]
- Ser-Pro-Ala-Lys-Phe-4-(NO2)Phe-Arg-Leu + H2O -> ?; Saccharomyces cerevisiae [Kondo 1998]
- Ser-Ser-Ala-Asp-Phe-4-(NO2)Phe-Arg-Leu + H2O -> Ser-Ser-Ala-Asp-Phe + 4-(NO2)Phe-Arg-Leu; Saccharomyces cerevisiae [Kondo 1998]
- Suc-APAKFFRL-4-methylcoumarin 7-amide + H2O -> ?; Saccharomyces cerevisiae [Kondo 1998]
- Suc-RPFHLLVY-4-methylcoumarin 7-amide + H2O -> ?; Saccharomyces cerevisiae [Kondo 1998]
- Succinyl-Arg-Pro-Phe-His-Leu-Leu-Val-Tyr 4-methylcoumarin 7-amide + H2O -> Succinyl-Arg-Pro-Phe-His-Leu-Leu + Val-Tyr 4-methylcoumarin 7-amide; Saccharomyces cerevisiae [Yokosawa 1983]
- succinyl-LFAEVAYD-7-amido-4-methylcoumarin + H2O -> ?; Saccharomyces cerevisiae [Kondo 1998]
- succinyl-LFAEVAYD-7-amido-4-methylcoumarin + H2O -> succinyl-LFAEVAYD + 7-amino-4-methylcoumarin; Saccharomyces cerevisiae [Kondo 1998]
- succinyl-RFFHLLVY-7-amido-4-methylcoumarin + H2O -> succinyl-RFFHLL + Val-Tyr-7-amido-4-methylcoumarin; Saccharomyces cerevisiae [Kondo 1998]
- succinyl-RFFHLLVY-7-amido-4-methylcoumarin + H2O -> succinyl-RFFHLLVY + 7-amino-4-methylcoumarin; Saccharomyces cerevisiae [Kondo 1998]
- SucLFALEVAYD-4-methylcoumarin 7-amide + H2O -> ?; Saccharomyces cerevisiae [Kondo 1998]

Activators (+):
- the enzyme is activated by itself under acidic conditions; Saccharomyces cerevisiae [Dong 2015]
- Urea (stimulates); Saccharomyces cerevisiae [Nowak 1989]

Inhibitors (-):
- insensitive to diisopropylphosphofluoridate, metal chelating agents and thiol poisons; Aspergillus phoenicis [Tello-Solis 2001]
- 1,2-epoxy-3-(4-nitrophenoxy) propane; Saccharomyces cerevisiae [Song 2017]
- 1,2-epoxy-3-(4-nitrophenoxy)propane; Saccharomyces cerevisiae [Meussendoerffer 1980, Nowak 1989]
- 1,2-epoxy-3-(p-nitrophenoxy) propane; Saccharomyces cerevisiae [Parr 2007]
- 2-mercaptoethanol; Debaryomyces hansenii [Bolumar 2008]
- CP-108,420; Saccharomyces cerevisiae [Cronin 2000, Parr 2007]
- CP-72,647; Saccharomyces cerevisiae [Cronin 2000, Parr 2007]
- CP-81,198; Saccharomyces cerevisiae [Cronin 2000, Parr 2007]
- CP-81,282; Saccharomyces cerevisiae [Cronin 2000, Parr 2007]
- CP81,282; Saccharomyces cerevisiae [Badasso 2000]
- Diazoacetyl-D,L-norleucine methyl ester; Saccharomyces cerevisiae [Parr 2007]
- Diazoacetyl-DL-norleucine methyl ester; Saccharomyces cerevisiae [Nowak 1989, Song 2017]
- Diazoacetyl-DL-norleucine methyl ester (in presence of copper ions); Saccharomyces cerevisiae [Meussendoerffer 1980]
- DTT; Debaryomyces hansenii [Bolumar 2008]
- HgCl2 (complete inhibition at 0.05 mM); Debaryomyces hansenii [Bolumar 2008]
- IA3 (68 residue peptide, KI below 1 nM); Saccharomyces cerevisiae [Narayanan 2008]
- IA3 (endogenous 68-amino acid inhibitor. In absence of enzyme, IA3 is unstructured, addition of enzyme leads to large spectral transition of IA3); Saccharomyces cerevisiae [Green 2004]
- IA3 (highly specific polypeptide inhibitor synthesized by Saccharomyces cerevisiae, a hydrogen bond network also residues K18 and D22 of the inhibitor directly to the catalytic Asp-32 and Tyr-75 residues of the enzyme, thus deadlocking the inhibitor in position, numerous mutants of IA3 created and tested for inhibition, all mutants are found to be inhibitory although to different extent, variations within residues 2-32 at positions other than 18 and 22 appears to have relatively minor effects); Saccharomyces cerevisiae [Winterburn 2007]
- IA3 (peptide inhibitor synthesized by Saccharomyces cerevisae, a synthetic peptide containing residues 2-34 of IA3 exhibits comparable potency to natural IA3); Saccharomyces cerevisiae [Parr 2007]
- IA3 inhibitor; Saccharomyces cerevisiae [Phylip 2001]
- iodoacetate (weak inhibitor); Debaryomyces hansenii [Bolumar 2008]
- leupeptin (strong inhibitor); Debaryomyces hansenii [Bolumar 2008]
- natural aspartic proteinase inhibitor IA3; Saccharomyces cerevisiae [Badasso 2000]
- natural aspartic proteinase inhibitor IA4; Saccharomyces cerevisiae [Badasso 2000]
- p-chloromercuribenzoic acid (complete inhibition at 0.1 mM); Debaryomyces hansenii [Bolumar 2008]
- PD-129,541; Saccharomyces cerevisiae [Parr 2007]
- PD-129,541 (cyclic peptide inhibitor); Saccharomyces cerevisiae [Cronin 2000]
- PD-133,450; Saccharomyces cerevisiae [Cronin 2000, Parr 2007]
- pepstatin; Saccharomyces cerevisiae [Meussendoerffer 1980, Yokosawa 1983, Magni 1982, Nowak 1989, Kondo 1998, Spedale 2010]
- pepstatin A; Debaryomyces hansenii [Bolumar 2008]
- PMSF (weak inhibitor); Debaryomyces hansenii [Bolumar 2008]
- potato aspartic proteinase inhibitor; Saccharomyces cerevisiae [Cater 2002]
- protein IA3 (Saccharomyces cerevisiae protein); Saccharomyces cerevisiae [Li 2000]
- protein IA3 mutant 2-34; Saccharomyces cerevisiae [Li 2000]
- protein IA3 mutant M31-M32; Saccharomyces cerevisiae [Li 2000]
- Specific proteinase inhibitor from yeast; Saccharomyces cerevisiae [Meussendoerffer 1980]
- Specific proteinase inhibitor from yeast (completely selective for proteinase A from yeast; Saccharomyces cerevisiae); Saccharomyces cerevisiae [Dreyer 1985a]
- tomato aspartic proteinase inhibitor; Saccharomyces cerevisiae [Cater 2002]

Ki:
- 0.0000002 mM for potato aspartic proteinase inhibitor (pH 4.7, 37°C); Saccharomyces cerevisiae [Cater 2002]
- 0.0000006 mM for IA3 inhibitor (pH 4.7, 37°C, D22L inhibitor and synthetic peptide form 24 inhibitor); Saccharomyces cerevisiae [Phylip 2001]
- 0.0000008 mM for IA3 inhibitor (pH 4.7, 37°C, synthetic peptide form 4 inhibitor and synthetic peptide form 9-NH2 inhibitor); Saccharomyces cerevisiae [Phylip 2001]
- 0.0000009 mM for IA3 inhibitor (pH 3.1, 37°C, K31M/K32mutant inhibitor); Saccharomyces cerevisiae [Phylip 2001]
- 0.0000009 mM for protein IA3 mutant M31-M32 (pH 4.7, 37°C); Saccharomyces cerevisiae [Li 2000]
- 0.000001 mM for IA3 inhibitor (pH 4.7, 37°C, (Gly)9 inhibitor and synthetic peptide form 24 inhibitor); Saccharomyces cerevisiae [Phylip 2001]
- 0.0000011 mM for IA3 inhibitor (pH 3.1, 37°C, wild-type inhibitor); Saccharomyces cerevisiae [Phylip 2001]
- 0.0000011 mM for protein IA3 (pH 4.7, 37°C); Saccharomyces cerevisiae [Li 2000]
- 0.0000013 mM for IA3 inhibitor (pH 3.1, 37°C, K24mutant inhibitor); Saccharomyces cerevisiae [Phylip 2001]
- 0.0000017 mM for IA3 (pH 4.5); Saccharomyces cerevisiae [Green 2004]
- 0.000002 mM for IA3 inhibitor (pH 3.1, 37°C, K7mutant inhibitor and synthetic peptide form 2 inhibitor, pH 4.7, synthetic peptide form 9 inhibitor and synthetic peptide 10-NH2 inhibitor); Saccharomyces cerevisiae [Phylip 2001]
- 0.000003 mM for IA3 inhibitor (pH 3.1, 37°C, synthetic peptide form 1 inhibitor and synthetic peptide form 3 inhibitor); Saccharomyces cerevisiae [Phylip 2001]
- 0.000003 mM for protein IA3 mutant 2-34 (pH 4.7, 37°C); Saccharomyces cerevisiae [Li 2000]
- 0.0000035 mM for IA3 inhibitor (pH 4.7, 37°C, synthetic peptide form 21 inhibitor); Saccharomyces cerevisiae [Phylip 2001]
- 0.000004 mM for IA3 inhibitor (pH 3.1, 37°C, synthetic peptide form 4 inhibitor); Saccharomyces cerevisiae [Phylip 2001]
- 0.000004 mM for PD-129,541 (pH 4.7, 37°C); Saccharomyces cerevisiae [Cronin 2000]
- 0.000005 mM for IA3 inhibitor (pH 3.1, 37°C, synthetic peptide form 9-NH2 inhibitor, pH 4.7, 37°C, synthetic peptide form 10 inhibitor); Saccharomyces cerevisiae [Phylip 2001]
- 0.000006 mM for IA3 inhibitor (pH 4.7, 37°C, synthetic peptide form 5 inhibitor); Saccharomyces cerevisiae [Phylip 2001]
- 0.000007 mM for IA3 inhibitor (pH 4.7, 37°C, synthetic peptide form 16 inhibitor); Saccharomyces cerevisiae [Phylip 2001]
- 0.0000071 mM for CP-81,282 (pH 4.7, 37°C); Saccharomyces cerevisiae [Cronin 2000]
- 0.0000075 mM for IA3 inhibitor (pH 4.7, 37°C, synthetic peptide form 22 inhibitor); Saccharomyces cerevisiae [Phylip 2001]
- 0.0000076 mM for IA3 inhibitor (pH 4.7, 37°C, synthetic peptide form 23 inhibitor); Saccharomyces cerevisiae [Phylip 2001]
- 0.000008 mM for IA3 inhibitor (pH 3.1, 37°C, chimera inhibitor, D22L inhibitor, synthetic peptide form 5 inhibitor, and synthetic peptide 10-NH2 inhibitor, pH 4.7, 37°C, synthetic peptide form 15 inhibitor); Saccharomyces cerevisiae [Phylip 2001]
- 0.0000137 mM for PD-133,450 (pH 4.7, 37°C); Saccharomyces cerevisiae [Cronin 2000]
- 0.000015 mM for IA3 inhibitor (pH 3.1, 37°C, synthetic peptide form 6 inhibitor and synthetic peptide form 25 inhibitor); Saccharomyces cerevisiae [Phylip 2001]
- 0.0000175 mM for IA3 inhibitor (pH 3.1, 37°C, synthetic peptide form 21 inhibitor); Saccharomyces cerevisiae [Phylip 2001]
- 0.00002 mM for IA3 inhibitor (pH 3.1, 37°C, synthetic peptide form 22 inhibitor and synthetic peptide form 23 inhibitor); Saccharomyces cerevisiae [Phylip 2001]
- 0.000025 mM for IA3 inhibitor (pH 3.1, 37°C, synthetic peptide form 10 inhibitor); Saccharomyces cerevisiae [Phylip 2001]
- 0.000029 mM for IA3 inhibitor (pH 3.1, 37°C, synthetic peptide form 9 inhibitor); Saccharomyces cerevisiae [Phylip 2001]
- 0.00003 mM for tomato aspartic proteinase inhibitor (pH 4.7, 37°C); Saccharomyces cerevisiae [Cater 2002]
- 0.00004 mM for IA3 inhibitor (pH 3.1, 37°C, (Gly)9 inhibitor, pH 4.7, 37°C, synthetic peptide form 25 inhibitor); Saccharomyces cerevisiae [Phylip 2001]
- 0.00005 mM for IA3 inhibitor (pH 4.7, 37°C, MIX inhibitor); Saccharomyces cerevisiae [Phylip 2001]
- 0.000055 mM for IA3 inhibitor (pH 4.7, 37°C, synthetic peptide form 17 inhibitor); Saccharomyces cerevisiae [Phylip 2001]
- 0.00006 mM for IA3 inhibitor (pH 3.1, 37°C, synthetic peptide form 16 inhibitor, pH 4.7, 37°C, synthetic peptide form 11-NH2 inhibitor); Saccharomyces cerevisiae [Phylip 2001]
- 0.00007 mM for IA3 inhibitor (pH 3.1, 37°C, synthetic peptide form 15 inhibitor, pH 4.7, 37°C, synthetic peptide form 27 inhibitor); Saccharomyces cerevisiae [Phylip 2001]
- 0.000085 mM for IA3 inhibitor (pH 3.1, 37°C, synthetic peptide form 6 inhibitor); Saccharomyces cerevisiae [Phylip 2001]
- 0.00024 mM for IA3 inhibitor (pH 3.1, 37°C, synthetic peptide form 11-NH2 inhibitor); Saccharomyces cerevisiae [Phylip 2001]
- 0.00033 mM for IA3 inhibitor (pH 4.7, 37°C, synthetic peptide form 18 inhibitor); Saccharomyces cerevisiae [Phylip 2001]
- 0.000398 mM for CP-108,420 (pH 4.7, 37°C); Saccharomyces cerevisiae [Cronin 2000]
- 0.0004 mM for IA3 inhibitor (pH 4.7, 37°C, synthetic peptide form 11 inhibitor, pH 3.1, synthetic peptide form 17 inhibitor); Saccharomyces cerevisiae [Phylip 2001]
- 0.0005 mM for IA3 inhibitor (pH 4.7, 37°C, synthetic peptide form 7 inhibitor); Saccharomyces cerevisiae [Phylip 2001]
- 0.0007 mM for IA3 inhibitor (pH 3.1, 37°C, synthetic peptide form 11 inhibitor); Saccharomyces cerevisiae [Phylip 2001]
- 0.0008 mM for IA3 inhibitor (pH 3.1, 37°C, MIX inhibitor, pH 4.7, 37°C, synthetic peptide form 19 inhibitor); Saccharomyces cerevisiae [Phylip 2001]
- 0.0009418 mM for CP-81,198 (pH 4.7, 37°C); Saccharomyces cerevisiae [Cronin 2000]
- 0.001 mM for IA3 inhibitor (pH 4.7, 37°C, synthetic peptide form 12 inhibitor); Saccharomyces cerevisiae [Phylip 2001]
- 0.0021 mM for IA3 inhibitor (pH 3.1, 37°C, synthetic peptide form 18 inhibitor); Saccharomyces cerevisiae [Phylip 2001]
- 0.003742 mM for CP-72,647 (pH 4.7, 37°C); Saccharomyces cerevisiae [Cronin 2000]

References:
[Ammerer 1986] Ammerer, G.; Hunter, C.P.; Rothman, J.H.; Saari, G.C.; Valls, L.A.; Stevens, T.H. PEP4 gene of Saccharomyces cerevisiae encodes proteinase A, a vacuolar enzyme required for processing of vacuolar precursors (1986), Mol. Cell. Biol., 6, 2490-2499.
[Meussendoerffer 1980] Meussendoerffer, F.; Tortora, P.; Holzer, H. Purification and properties of proteinase A from yeast (1980), J. Biol. Chem., 255, 12087-12093.
[Mechler 1982] Mechler, B.; Muller, M.; Muller, H.; Meussendoerffer, F.; Wolf, D.H. In vivo biosynthesis of the vacuolar proteinases A and B in the yeast Saccharomyces cerevisiae (1982), J. Biol. Chem., 257, 11203-11206.
[Rothman 1986] Rothman, J.H.; Hunter, C.P.; Valls, L.A.; Stevens, T.H. Overproduction-induced mislocalization of a yeast vacuolar protein allows isolation of its structural gene (1986), Proc. Natl. Acad. Sci. USA, 83, 3248-3252.
[Mechler 1981] Mechler, B.; Wolf, D.H. Analysis of proteinase A function in yeast (1981), Eur. J. Biochem., 121, 47-52.
[Dreyer 1985a] Dreyer, T.; Valler, M.J.; Kay, J.; Charlton, P.; Dunn, B.M. The selectivity of action of the aspartic-proteinase inhibitor IA3 from yeast (Saccharomyces cerevisiae) (1985), Biochem. J., 231, 777-779.
[Dreyer 1985b] Dreyer, T.; Svendsen, I.; Ottesen, M. Partial primary structure and substance specificity of proteinase A from Saccharomyces cerevisiae (1985), Biochem. Soc. Trans., 13, 1142-1143.
[Jusic 1976] Jusic, M.; Hinze, H.; Holzer, H. Inactivation of yeast enzymes by proteinase A and B and carboxypeptidase Y from yeast (1976), Hoppe-Seyler's Z. Physiol. Chem., 357, 735-740.
[Huse 1976] Huse, K.; Kopperschläger, G.; Hofmann, E. Differences in the degradation of yeast phosphofructokinase by proteinases A and B from yeast (1976), Biochem. J., 155, 721-723.
[Pedersen 1993] Pedersen, J.; Biedermann, K. Characterization of proteinase A glycoforms from recombinant Saccharomyces cerevisiae (1993), Biotechnol. Appl. Biochem., 18, 377-388.
[Yokosawa 1983] Yokosawa, H.; Ito, H.; Murata, S.; Ishii, S.I. Purification and fluorometric assay of proteinase A from yeast (1983), Anal. Biochem., 134, 210-215.
[Badasso 1993] Badasso, M.; Wood, S.P.; Aguilar, C.; Cooper, J.B.; Blundell, T.L. Crystallization and preliminary crystallographic characterization of aspartic proteinase-A from bakers yeast and its complexes with inhibitors (1993), J. Mol. Biol., 232, 701-703.
[Faust 1989] Faust, P.L.; Kornfeld, S. Expression of the yeast aspartyl protease, proteinase A. Phosphorylation and binding to the mannose 6-phosphate receptor are altered by addition of cathepsin D sequences (1989), J. Biol. Chem., 264, 479-488.
[Magni 1982] Magni, G.; Natalini, P.; Santarelli, I.; Vita, A. Bakers yeast protease A purification and enzymatic and molecular properties (1982), Arch. Biochem. Biophys., 213, 426-433.
[Nowak 1989] Nowak, J.; Tsai, H. Purification and properties of three endopeptidases from baker's yeast (1989), Can. J. Microbiol., 35, 295-303.
[Dreyer 1986] Dreyer, T.; Halkier, B.; Svendsen, I.; Ottesen, M. Primary structure of the aspartic proteinase A from Saccharomyces cerevisiae (1986), Carlsberg Res. Commun., 51, 27-41.
[Badasso 2000] Badasso, M.O.; Read, J.A.; Dhanaraj, V.; Cooper, J.B.; Wood, S.P.; Blundell, T.L.; Dreyer, T.; Winther, J. Purification, co-crystallization and preliminary X--ray analysis of the natural aspartic proteinase inhibitor IA3 complexed with saccharopepsin from Saccharomyces cerevisiae (2000), Acta Crystallogr. Sect. D, 56, 915-917.
[Gustchina 2002] Gustchina, A.; Li, M.; Phylip, L.H.; Lees, W.E.; Kay, J.; Wlodawer, A. An unusual orientation for Tyr75 in the active site of the aspartic proteinase from Saccharomyces cerevisiae (2002), Biochem. Biophys. Res. Commun., 295, 1020-1026.
[Cater 2002] Cater, S.A.; Lees, W.E.; Hill, J.; Brzin, J.; Kay, J.; Phylip, L.H. Aspartic proteinase inhibitors from tomato and potato are more potent against yeast proteinase A than cathepsin D (2002), Biochim. Biophys. Acta, 1596, 76-82.
[Kondo 1998] Kondo, H.; Shibano, Y.; Amachi, T.; Cronin, N.; Oda, K.; Dunn, B.M. Substrate specificities and kinetic properties of proteinase A from the yeast Saccharomyces cerevisiae and the development of a novel substrate (1998), J. Biochem., 124, 141-147.
[Phylip 2001] Phylip, L.H.; Lees, W.E.; Brownsey, B.G.; Bur, D.; Dunn, B.M.; Winther, J.R.; Gustchina, A.; Li, M.; Copeland, T.; Wlodawer, A.; Kay, J. The potency and specificity of the interaction between the IA3 inhibitor and its target aspartic proteinase from Saccharomyces cerevisiae (2001), J. Biol. Chem., 276, 2023-2030.
[Cronin 2000] Cronin, N.B.; Badasso, M.O.; Tickle, J.; Dreyer, T.; Hoover, D.J.; Rosati, R.L.; Humblet, C.C.; Lunney, E.A.; Cooper, J.B. X-ray structures of five renin inhibitors bound to saccharopepsin: exploration of active-site specificity (2000), J. Mol. Biol., 303, 745-760.
[Li 2000] Li, M.; Phylip, L.H.; Lees, W.E.; Winther, J.R.; Dunn, B.M.; Wlodawer, A.; Kay, J.; Gustchina, A. The aspartic proteinase from Saccharomyces cerevisiae folds its own inhibitor into a helix (2000), Nat. Struct. Biol., 7, 113-117.
[Tello-Solis 2001] Tello-Solis, S.R. Effect of the pH in the conformation and activity of the acid protease from Aspergillus saitoi (2001), Protein Pept. Lett., 8, 101-108.
[Green 2004] Green, T.B.; Ganesh, O.; Perry, K.; Smith, L.; Phylip, L.H.; Logan, T.M.; Hagen, S.J.; Dunn, B.M.; Edison, A.S. IA3, an aspartic proteinase inhibitor from Saccharomyces cerevisiae, is intrinsically unstructured in solution (2004), Biochemistry, 43, 4071-4081.
[Bae 2005] Bae, J.H.; Sohn, J.H.; Rhee, S.K.; Choi, E.S. Cloning and characterization of the Hansenula polymorpha PEP4 gene encoding proteinase A (2005), Yeast, 22, 13-19.
[Parr 2007] Parr, C.L.; Keates, R.A.; Bryksa, B.C.; Ogawa, M.; Yada, R.Y. The structure and function of Saccharomyces cerevisiae proteinase A (2007), Yeast, 24, 467-480.
[Kato 2006] Kato, M.; Kuzuhara, Y.; Maeda, H.; Shiraga, S.; Ueda, M. Analysis of a processing system for proteases using yeast cell surface engineering: conversion of precursor of proteinase A to active proteinase A (2006), Appl. Microbiol. Biotechnol., 72, 1229-1237.
[Bolumar 2008] Bolumar, T.; Sanz, Y.; Aristoy, M.C.; Toldra, F. Purification and characterisation of proteases A and D from Debaryomyces hansenii (2008), Int. J. Food Microbiol., 124, 135-141.
[Guilloux-Benatier 2006] Guilloux-Benatier, M.; Remize, F.; Gal, L.; Guzzo, J.; Alexandre, H. Effects of yeast proteolytic activity on Oenococcus oeni and malolactic fermentation (2006), FEMS Microbiol. Lett., 263, 183-188.
[Winterburn 2007] Winterburn, T.J.; Wyatt, D.M.; Phylip, L.H.; Bur, D.; Harrison, R.J.; Berry, C.; Kay, J. Key features determining the specificity of aspartic proteinase inhibition by the helix-forming IA3 polypeptide (2007), J. Biol. Chem., 282, 6508-6516.
[Marques 2006] Marques, M.; Mojzita, D.; Amorim, M.A.; Almeida, T.; Hohmann, S.; Moradas-Ferreira, P.; Costa, V. The Pep4p vacuolar proteinase contributes to the turnover of oxidized proteins but PEP4 overexpression is not sufficient to increase chronological lifespan in Saccharomyces cerevisiae (2006), Microbiology, 152, 3595-3605.
[Narayanan 2008] Narayanan, R.; Ganesh, O.K.; Edison, A.S.; Hagen, S.J. Kinetics of folding and binding of an intrinsically disordered protein: the inhibitor of yeast aspartic proteinase YPrA (2008), J. Am. Chem. Soc., 130, 11477-11485.
[Spedale 2010] Spedale, G.; Mischerikow, N.; Heck, A.; Marc Timmers, H.; Pim Pijnappel, W. Identification of Pep4p as the protease responsible for formation of the SAGA-related SLIK protein complex (2010), J. Biol. Chem., 285, 22793-22799.
[Pereira 2010] Pereira, C.; Chaves, S.; Alves, S.; Salin, B.; Camougrand, N.; Manon, S.; Sousa, M.; Corte-Real, M. Mitochondrial degradation in acetic acid-induced yeast apoptosis: The role of Pep4 and the ADP/ATP carrier (2010), Mol. Microbiol., 76, 1398-1410.
[Chen 2017] Chen, Y.; Song, L.; Han, Y.; Liu, M.; Gong, R.; Luo, W.; Guo, X.; Xiao, D. Decreased proteinase A excretion by strengthening its vacuolar sorting and weakening ist constitutive secretion in Saccharomyces cerevisiae (2017), J. Ind. Microbiol. Biotechnol., 44, 149-159 .
[Song 2019] Song, L.; Chen, Y.; Guo, Q.; Huang, S.; Guo, X.; Xiao, D. Regulating the Golgi apparatus sorting of proteinase A to decrease its excretion in Saccharomyces cerevisiae (2019), J. Ind. Microbiol. Biotechnol., 46, 601-612 .
[Dong 2015] Dong, L.; Li, F.; Piao, Y.; Sun, D.; Zhao, R.; Li, C.; Cong, L.; Zhao, C. Characterization of proteinase A excretion from Saccharomyces cerevisiae in high sugar stress conditions (2015), J. Korean Soc. Appl. Biol. Chem., 58, 203-208 .
[Song 2017] Song, L.; Chen, Y.; Du, Y.; Wang, X.; Guo, X.; Dong, J.; Xiao, D. Saccharomyces cerevisiae proteinase A excretion and wine making (2017), World J. Microbiol. Biotechnol., 33, 210 .